iND750: Purine and Pyrimidine Biosynthesis
Organism: Saccharomyces cerevisiae S288C
52 reactions and 46 genes.

reaction | equation | compartment | EC | gene rule | PMID
ADNCYC: Adenylate cyclase | ATP => CAMP + Diphosphate | cytosol | 4.6.1.1 | CYR1 | -
PDE1: 3',5'-cyclic-nucleotide phosphodiesterase | CAMP + H2O => AMP + H+ | cytosol | 3.1.4.53, 3.1.4.17 | PDE2 or PDE1 | -
ASPCTn | L-Aspartate + Carbamoyl phosphate => N-Carbamoyl-L-aspartate + H+ + Phosphate | nucleus | 2.1.3.2 | URA2 | -
DHORTSn | (S)-Dihydroorotate + H2O <=> N-Carbamoyl-L-aspartate + H+ | nucleus | 3.5.2.3 | URA2 | -
ATPATF1: ATP adenylyltransferase | ADP + ATP + H+ => P1,P4-Bis(5'-adenosyl) tetraphosphate + Phosphate | cytosol | 2.7.7.53 | APA2 | -
AP4AH: Ap4A hydrolase | P1,P4-Bis(5'-adenosyl) tetraphosphate + H2O <=> 2 ADP + 2 H+ | cytosol | 3.6.1.41 | HNT2 | -
ATPATF2: ATP adenylyltransferase | ADP + GTP + H+ => P1 5 adenosyl P4 5 guanosyl tetraphosphate + Phosphate | cytosol | - | APA1 | -
ATPATF3: ATP adenylyltransferase | GDP + GTP + H+ => P1,P4-Bis(5'-guanosyl) tetraphosphate + Phosphate | cytosol | 2.7.7.53 | APA1 | -
OMPDC: Orotidine-5'-phosphate decarboxylase | H+ + Orotidine 5'-phosphate => CO2 + UMP | cytosol | 4.1.1.23 | URA3 | -
ORPT: Orotate phosphoribosyltransferase | Orotidine 5'-phosphate + Diphosphate <=> Orotate + 5-Phospho-alpha-D-ribose 1-diphosphate | cytosol | 2.4.2.10 | URA5 or URA10 | -
DHORDi: Dihydoorotic acid dehydrogenase  irreversible | (S)-Dihydroorotate + O2 <=> Hydrogen peroxide + Orotate | cytosol | 1.3.99.11 | URA1 | -
DHORD4i: Dihydoorotic acid  ubiquinone 6   irreversible | (S)-Dihydroorotate [cytosol] + Ubiquinone 6 [mitochondria] <=> Orotate [cytosol] + Ubiquinol 6 [mitochondria] | several | 1.3.3.1 | URA1 | -
GLUPRT: Glutamine phosphoribosyldiphosphate amidotransferase | L-Glutamine + H2O + 5-Phospho-alpha-D-ribose 1-diphosphate => L-Glutamate + Diphosphate + 5-Phospho-beta-D-ribosylamine | cytosol | 2.4.2.14 | ADE4 | -
PRAGSr: Phosphoribosylglycinamide synthase | ATP + Glycine + 5-Phospho-beta-D-ribosylamine <=> ADP + N1-(5-Phospho-D-ribosyl)glycinamide + H+ + Phosphate | cytosol | 6.3.4.13 | ADE57 | -
GARFT: Phosphoribosylglycinamide formyltransferase | 10-Formyltetrahydrofolate + N1-(5-Phospho-D-ribosyl)glycinamide => N2-Formyl-N1-(5-phospho-D-ribosyl)glycinamide + H+ + 5,6,7,8-Tetrahydrofolate | cytosol | 2.1.2.2 | ADE8 | -
PRFGS: Phosphoribosylformylglycinamidine synthase | ATP + N2-Formyl-N1-(5-phospho-D-ribosyl)glycinamide + L-Glutamine + H2O => ADP + 2-(Formamido)-N1-(5-phospho-D-ribosyl)acetamidine + L-Glutamate + H+ + Phosphate | cytosol | 6.3.5.3 | ADE6 | -
PRAIS: Phosphoribosylaminoimidazole synthase | ATP + 2-(Formamido)-N1-(5-phospho-D-ribosyl)acetamidine => ADP + 5-amino-1-(5-phospho-D-ribosyl)imidazole + 2 H+ + Phosphate | cytosol | 6.3.3.1 | ADE57 | -
AIRCr: Phosphoribosylaminoimidazole carboxylase | 5-amino-1-(5-phospho-D-ribosyl)imidazole + CO2 <=> 5-amino-1-(5-phospho-D-ribosyl)imidazole-4-carboxylate + H+ | cytosol | 4.1.1.21 | ADE2 | -
PRASCSi: Phosphoribosylaminoimidazolesuccinocarboxamide synthase | 5-amino-1-(5-phospho-D-ribosyl)imidazole-4-carboxylate + L-Aspartate + ATP <=> (S)-2-[5-Amino-1-(5-phospho-D-ribosyl)imidazole-4-carboxamido]succinate + ADP + H+ + Phosphate | cytosol | 6.3.2.6 | ADE1 | -
ADSL2r: Adenylosuccinate lyase | (S)-2-[5-Amino-1-(5-phospho-D-ribosyl)imidazole-4-carboxamido]succinate <=> 5-Amino-1-(5-Phospho-D-ribosyl)imidazole-4-carboxamide + Fumarate | cytosol | 4.3.2.2 | ADE13 | -
AICART: Phosphoribosylaminoimidazolecarboxamide formyltransferase | 10-Formyltetrahydrofolate + 5-Amino-1-(5-Phospho-D-ribosyl)imidazole-4-carboxamide <=> 5-Formamido-1-(5-phospho-D-ribosyl)imidazole-4-carboxamide + 5,6,7,8-Tetrahydrofolate | cytosol | 2.1.2.3 | ADE16 or ADE17 | -
IMPC: IMP cyclohydrolase | H2O + IMP <=> 5-Formamido-1-(5-phospho-D-ribosyl)imidazole-4-carboxamide | cytosol | 2.1.2.3, 3.5.4.10 | ADE16 or ADE17 | -
ADSL1r: Adenylsuccinate lyase | N6-(1,2-Dicarboxyethyl)-AMP <=> AMP + Fumarate | cytosol | 4.3.2.2 | ADE13 | -
UPPRT: Uracil phosphoribosyltransferase | 5-Phospho-alpha-D-ribose 1-diphosphate + Uracil => Diphosphate + UMP | cytosol | 2.4.2.9 | FUR1 | -
PDE2: 3  5  cyclic nucleotide phosphodiesterase | 3 5 Cyclic dAMP + H2O => DAMP + H+ | cytosol | 3.1.4.17 | PDE2 | -
PDE3: 3  5  cyclic nucleotide phosphodiesterase | 3 5 Cyclic IMP + H2O => H+ + IMP | cytosol | - | PDE2 | -
ADSS: Adenylosuccinate synthase | L-Aspartate + GTP + IMP => N6-(1,2-Dicarboxyethyl)-AMP + GDP + 2 H+ + Phosphate | cytosol | 6.3.4.4 | ADE12 | -
IMPD: IMP dehydrogenase | H2O + IMP + Nicotinamide adenine dinucleotide => H+ + Nicotinamide adenine dinucleotide - reduced + Xanthosine 5'-phosphate | cytosol | 1.1.1.205 | YAR073W or IMD4 or IMD3 or IMD2 or YAR075W | -
GMPS2: GMP synthase | ATP + L-Glutamine + H2O + Xanthosine 5'-phosphate => AMP + L-Glutamate + GMP + 2 H+ + Diphosphate | cytosol | 6.3.5.2 | GUA1 | -
GK1: Guanylate kinase (GMP:ATP) | ATP + GMP <=> ADP + GDP | cytosol | 2.7.4.8 | GUK1 | -
GK2: Guanylate kinase  GMPdATP | DATP + GMP <=> DADP + GDP | cytosol | 2.7.4.8 | GUK1 | -
PDE4: 3',5'-cyclic-nucleotide phosphodiesterase | 3',5'-Cyclic GMP + H2O => GMP + H+ | cytosol | 3.1.4.35, 3.1.4.17 | PDE2 | -
PDE5: 3  5  cyclic nucleotide phosphodiesterase | 3 5 Cyclic CMP + H2O => CMP + H+ | cytosol | - | PDE2 | -
AMPDA: Adenosine monophosphate deaminase | AMP + H2O + H+ => IMP + Ammonium | cytosol | 3.5.4.17, 3.5.4.6 | AMD1 | -
CSND: Cytosine deaminase | Cytosine + H2O + H+ => Ammonium + Uracil | cytosol | 3.5.4.1 | FCY1 | -
DURIPP: Deoxyuridine phosphorylase | Deoxyuridine + Phosphate <=> 2-Deoxy-D-ribose 1-phosphate + Uracil | cytosol | 2.4.2.3, 2.4.2.1, 2.4.2.4, 2.4.2.2 | PNP1 | -
TMDPP: Thymidine phosphorylase | Phosphate + Thymidine <=> 2-Deoxy-D-ribose 1-phosphate + Thymine | cytosol | 2.4.2.4, 2.4.2.2 | PNP1 | -
YUMPS: YUMP synthetase | Alpha-D-Ribose 5-phosphate + Uracil <=> H2O + Pseudouridine 5 phosphate | cytosol | - | PUS2 or PUS1 or DEG1 or PUS4 | -
CTPS1: CTP synthase  NH3 | ATP + Ammonium + UTP => ADP + CTP + 2 H+ + Phosphate | cytosol | 6.3.4.2 | URA7 or URA8 | -
CTPS2: CTP synthase (glutamine) | ATP + L-Glutamine + H2O + UTP => ADP + CTP + L-Glutamate + 2 H+ + Phosphate | cytosol | 6.3.4.2 | URA7 or URA8 | -
CYTD: Cytidine deaminase | Cytidine + H2O + H+ => Ammonium + Uridine | cytosol | 3.5.4.5 | CDD1 | -
URIK1: Uridine kinase  ATPUridine | ATP + Uridine => ADP + H+ + UMP | cytosol | 2.7.1.48, 2.7.1.213 | URK1 | -
URIK2: Uridine kinase (GTP:Uridine) | GTP + Uridine => GDP + H+ + UMP | cytosol | 2.7.1.48 | URK1 | -
DCMPDA: DCMP deaminase | DCMP + H2O + H+ <=> DUMP + Ammonium | cytosol | 3.5.4.12 | DCD1 | -
TMDS: Thymidylate synthase | DUMP + 5,10-Methylenetetrahydrofolate => 7,8-Dihydrofolate + DTMP | cytosol | 2.1.1.45 | CDC21 | -
DGK1: Deoxyguanylate kinase (dGMP:ATP) | ATP + DGMP <=> ADP + DGDP | cytosol | 2.7.4.13, 2.7.4.12, 2.7.4.8 | GUK1 | -
DHORTS: Dihydroorotase | (S)-Dihydroorotate + H2O <=> N-Carbamoyl-L-aspartate + H+ | cytosol | 3.5.2.3 | URA4 | -
DURIK1: Deoxyuridine kinase (ATP:Deoxyuridine) | ATP + Deoxyuridine => ADP + DUMP + H+ | cytosol | 2.7.1.145, 2.7.1.21 | - | -
DUTPDP: DUTP diphosphatase | DUTP + H2O => DUMP + H+ + Diphosphate | cytosol | 3.6.1.-, 3.6.1.23, 3.6.1.9 | DUT1 | -
TMDK1: Thymidine kinase (ATP:thymidine) | ATP + Thymidine => ADP + DTMP + H+ | cytosol | 2.7.1.145, 2.7.1.21 | - | -
TRDR: Thioredoxin reductase (NADPH) | H+ + Nicotinamide adenine dinucleotide phosphate - reduced + Oxidized thioredoxin => Nicotinamide adenine dinucleotide phosphate + Reduced thioredoxin | cytosol | 1.8.1.9, 1.6.4.5 | TRR1 | -
TRDRm: Thioredoxin reductase  NADPH | H+ + Nicotinamide adenine dinucleotide phosphate - reduced + Oxidized thioredoxin => Nicotinamide adenine dinucleotide phosphate + Reduced thioredoxin | mitochondria | 1.8.1.9, 1.6.4.5 | TRR2 | -